Imam2011_RhodobacterSphaeroides_MetabolicNetwork (BioModels MODEL1106220000): Fatty acid biosynthesis
Organism: Cereibacter sphaeroides
53 reactions and 31 genes.

- But-2-enoyl-[acyl-carrierprotein] + NADH + H → Butyryl-[acp] + NAD in the cytosol. enoyl-[acyl-carrier-protein] reductase [NADH], encoded by RSP_3176 or RSP_2344 or RSP_1256.
- Butyryl-[acp] + Malonyl-[acyl-carrierprotein] ⇌ 3-Oxohexanoyl-[acp] + CO2 + Acyl-carrierprotein in the cytosol. 3-oxoacyl-[acyl-carrier-protein] synthase I, encoded by RSP_3177 or RSP_3468 or RSP_2464 or RSP_2777.
- Acetyl-[acyl-carrierprotein] + Malonyl-[acyl-carrierprotein] ⇌ Acetoacetyl-[acp] + CO2 + Acyl-carrierprotein in the cytosol. 3-oxoacyl-[acyl-carrier-protein] synthase III, encoded by RSP_2612 or RSP_3177 or RSP_3468 or RSP_2464 or RSP_2777.
- Acetyl-CoA + Acyl-carrierprotein + H ⇌ CoA + Acetyl-[acyl-carrierprotein] in the cytosol. 3-oxoacyl-[acyl-carrier-protein] synthase III, encoded by RSP_2612.
- Malonyl-CoA + Acyl-carrierprotein ⇌ CoA + Malonyl-[acyl-carrierprotein] in the cytosol. [Acyl-carrier-protein] S-malonyltransferase, encoded by RSP_2682.
- Hexanoyl-[acp] + Malonyl-[acyl-carrierprotein] ⇌ 3-Oxooctanoyl-[acp] + CO2 + Acyl-carrierprotein in the cytosol. 3-oxoacyl-[acyl-carrier-protein] synthase I, encoded by RSP_3177 or RSP_3468 or RSP_2464 or RSP_2777.
- Octanoyl-[acp] + Malonyl-[acyl-carrierprotein] ⇌ 3-Oxodecanoyl-[acp] + CO2 + Acyl-carrierprotein in the cytosol. 3-oxoacyl-[acyl-carrier-protein] synthase I, encoded by RSP_3177 or RSP_3468 or RSP_2464 or RSP_2777.
- Decanoyl-[acp] + Malonyl-[acyl-carrierprotein] ⇌ 3-Oxododecanoyl-[acp] + CO2 + Acyl-carrierprotein in the cytosol. 3-oxoacyl-[acyl-carrier-protein] synthase I, encoded by RSP_3177 or RSP_3468 or RSP_2464 or RSP_2777.
- Dodecanoyl-[acyl-carrierprotein] + Malonyl-[acyl-carrierprotein] ⇌ 3-Oxotetradecanoyl-[acp] + CO2 + Acyl-carrierprotein in the cytosol. 3-oxoacyl-[acyl-carrier-protein] synthase I, encoded by RSP_3177 or RSP_3468 or RSP_2464 or RSP_2777.
- Tetradecanoyl-[acp] + Malonyl-[acyl-carrierprotein] ⇌ 3-Oxohexadecanoyl-[acp] + CO2 + Acyl-carrierprotein in the cytosol. 3-oxoacyl-[acyl-carrier-protein] synthase I, encoded by RSP_3177 or RSP_3468 or RSP_2464 or RSP_2777.
- Hexadecanoyl-[acp] + Malonyl-[acyl-carrierprotein] ⇌ 3-Oxostearoyl-[acp] + CO2 + Acyl-carrierprotein in the cytosol. 3-oxoacyl-[acyl-carrier-protein] synthase I, encoded by RSP_3177 or RSP_3468 or RSP_2464 or RSP_2777.
- Hexadecanoyl-[acp] + H2O ⇌ Acyl-carrierprotein + Hexadecanoicacid + 2 H in the cytosol. RXN0289, encoded by ?.
- Octadecanoyl-[acyl-carrierprotein] + H2O ⇌ Acyl-carrierprotein + Octadecanoicacid + 2 H in the cytosol. RXN1344, encoded by ?.
- Hexadecenoyl-[acyl-carrierprotein] + H2O ⇌ Acyl-carrierprotein + (9Z)-Hexadecenoicacid + H in the cytosol. RXN1347, encoded by ?.
- (11E)-Octadecenoly-[acyl-carrierprotein] + H2O ⇌ Acyl-carrierprotein + (11E)-Octadecenoicacid + 2 H in the cytosol. RXN1348, encoded by ?.
- 3-Oxostearoyl-[acp] + NADPH + H ⇌ 3-Hydroxyoctadecanoyl-[acp] + NADP in the cytosol. 3-oxoacyl-[acyl-carrier-protein] reductase, encoded by RSP_3888 or RSP_3440 or RSP_3062 or RSP_2538 or RSP_2461 or RSP_2371 or RSP_0610.
- (2E)-Octadecenoyl-[acp] + H2O ⇌ 3-Hydroxyoctadecanoyl-[acp] in the cytosol. enoyl-ACP dehydratase, encoded by RSP_2712.
- (3R)-3-Hydroxypalmitoyl-[acyl-carrierprotein] + NADP ⇌ 3-Oxohexadecanoyl-[acp] + NADPH + H in the cytosol. 3-oxoacyl-[acyl-carrier-protein] reductase, encoded by RSP_3888 or RSP_3440 or RSP_3062 or RSP_2538 or RSP_2461 or RSP_2371 or RSP_0610.
- (3R)-3-Hydroxytetradecanoyl-[acyl-carrierprotein] + NADP ⇌ 3-Oxotetradecanoyl-[acp] + NADPH + H in the cytosol. 3-oxoacyl-[acyl-carrier-protein] reductase, encoded by RSP_3888 or RSP_3440 or RSP_3062 or RSP_2538 or RSP_2461 or RSP_2371 or RSP_0610.
- (R)-3-Hydroxydodecanoyl-[acp] + NADP ⇌ 3-Oxododecanoyl-[acp] + NADPH + H in the cytosol. 3-oxoacyl-[acyl-carrier-protein] reductase, encoded by RSP_3888 or RSP_3440 or RSP_3062 or RSP_2538 or RSP_2461 or RSP_2371 or RSP_0610.
- (3R)-3-Hydroxydecanoyl-[acyl-carrierprotein] + NADP ⇌ 3-Oxodecanoyl-[acp] + NADPH + H in the cytosol. 3-oxoacyl-[acyl-carrier-protein] reductase, encoded by RSP_3888 or RSP_3440 or RSP_3062 or RSP_2538 or RSP_2461 or RSP_2371 or RSP_0610.
- (3R)-3-Hydroxyoctanoyl-[acyl-carrierprotein] + NADP ⇌ 3-Oxooctanoyl-[acp] + NADPH + H in the cytosol. 3-oxoacyl-[acyl-carrier-protein] reductase, encoded by RSP_3888 or RSP_3440 or RSP_3062 or RSP_2538 or RSP_2461 or RSP_2371 or RSP_0610.
- (3R)-3-Hydroxybutanoyl-[acyl-carrierprotein] + NADP ⇌ Acetoacetyl-[acp] + NADPH + H in the cytosol. 3-oxoacyl-[acyl-carrier-protein] reductase, encoded by RSP_3888 or RSP_3440 or RSP_3062 or RSP_2538 or RSP_2461 or RSP_2371 or RSP_0610.
- (R)-3-Hydroxyhexanoyl-[acp] + NADP ⇌ 3-Oxohexanoyl-[acp] + NADPH + H in the cytosol. 3-oxoacyl-[acyl-carrier-protein] reductase, encoded by RSP_3888 or RSP_3440 or RSP_3062 or RSP_2538 or RSP_2461 or RSP_2371 or RSP_0610.
- trans-Hex-2-enoyl-[acp] + NADH + H → Hexanoyl-[acp] + NAD in the cytosol. enoyl-[acyl-carrier-protein] reductase [NADH], encoded by RSP_3176 or RSP_2344 or RSP_1256.
- trans-Oct-2-enoyl-[acp] + NADH + H → Octanoyl-[acp] + NAD in the cytosol. enoyl-[acyl-carrier-protein] reductase [NADH], encoded by RSP_3176 or RSP_2344 or RSP_1256.
- trans-Dodec-2-enoyl-[acp] + NADH + H → Dodecanoyl-[acyl-carrierprotein] + NAD in the cytosol. enoyl-[acyl-carrier-protein] reductase [NADH], encoded by RSP_3176 or RSP_2344 or RSP_1256.
- trans-Tetradec-2-enoyl-[acp] + NADH + H → Tetradecanoyl-[acp] + NAD in the cytosol. enoyl-[acyl-carrier-protein] reductase [NADH], encoded by RSP_3176 or RSP_2344 or RSP_1256.
- trans-Hexadec-2-enoyl-[acp] + NADH + H → Hexadecanoyl-[acp] + NAD in the cytosol. enoyl-[acyl-carrier-protein] reductase [NADH], encoded by RSP_3176 or RSP_2344 or RSP_1256.
- Hexadecanoyl-[acp] + Reducedferredoxin + Oxygen + 2 H ⇌ Hexadecenoyl-[acyl-carrierprotein] + Oxidizedferredoxin + 2 H2O in the cytosol. RXN1345, encoded by ?.
- Octadecanoyl-[acyl-carrierprotein] + Reducedferredoxin + Oxygen + 2 H ⇌ (11E)-Octadecenoly-[acyl-carrierprotein] + Oxidizedferredoxin + 2 H2O in the cytosol. RXN1346, encoded by ?.
- (2E)-Octadecenoyl-[acp] + NADH + H → Octadecanoyl-[acyl-carrierprotein] + NAD in the cytosol. enoyl-[acyl-carrier-protein] reductase [NADH], encoded by RSP_3176 or RSP_2344 or RSP_1256.
- (R)-3-Hydroxybutanoyl-CoA + NADP ⇌ Acetoacetyl-CoA + NADPH + H in the cytosol. short-chain dehydrogenase/reductase SDR, encoded by RSP_3963 or RSP_0747.
- Hexanoyl-CoA + FAD ⇌ trans-Hex-2-enoyl-CoA + FADH2 in the cytosol. Acyl-CoA dehydrogenase, encoded by RSP_0156 or RSP_1679.
- Palmitoyl-CoA + FAD ⇌ trans-Hexadec-2-enoyl-CoA + FADH2 in the cytosol. Acyl-CoA dehydrogenase, encoded by RSP_1679.
- Tetradecanoyl-CoA + FAD ⇌ trans-Tetradec-2-enoyl-CoA + FADH2 in the cytosol. Acyl-CoA dehydrogenase, encoded by RSP_1679.
- Lauroyl-CoA + FAD ⇌ 2-trans-Dodecenoyl-CoA + FADH2 in the cytosol. Acyl-CoA dehydrogenase, encoded by RSP_1679.
- Decanoyl-CoA + FAD ⇌ trans-Dec-2-enoyl-CoA + FADH2 in the cytosol. Acyl-CoA dehydrogenase, encoded by RSP_1679.
- Octanoyl-CoA + FAD ⇌ trans-Oct-2-enoyl-CoA + FADH2 in the cytosol. Acyl-CoA dehydrogenase, encoded by RSP_1679.
- (S)-2-Methylbutanoyl-CoA + FAD ⇌ 2-Methylbut-2-enoyl-CoA + FADH2 in the cytosol. Acyl-CoA dehydrogenase, encoded by RSP_0156 or RSP_1679.
- Propanoyl-CoA + FAD ⇌ Propenoyl-CoA + FADH2 in the cytosol. Acyl-CoA dehydrogenase, encoded by RSP_1679.
- 2-Methylpropanoyl-CoA + FAD ⇌ 2-Methylprop-2-enoyl-CoA + FADH2 in the cytosol. Acyl-CoA dehydrogenase, encoded by RSP_0156 or RSP_1679.
- 5-Methylhex-4-enoyl-CoA + FAD ⇌ (2E)-5-Methylhexa-2,4-dienoyl-CoA + FADH2 in the cytosol. Acyl-CoA dehydrogenase, encoded by RSP_3182 or RSP_2199 or RSP_0742.
- Glutaryl-CoA + H + FAD ⇌ Crotonoyl-CoA + FADH2 + CO2 in the cytosol. Acyl-CoA dehydrogenase, encoded by RSP_1295.
- Acetyl-CoA + Carboxybiotin-carboxyl-carrierprotein + H ⇌ Malonyl-CoA + Holo-[carboxylase] in the cytosol. acetyl-CoA carboxylase carboxyltransferase subunit alpha, encoded by (RSP_1772 and RSP_0929) or (RSP_0190 and RSP_0191).
- (3R)-3-Hydroxydecanoyl-[acyl-carrierprotein] ⇌ trans-Dec-2-enoyl-[acp] + H2O in the cytosol. 3-hydroxydecanoyl-(acyl carrier protein) dehydratase, encoded by RSP_3178.
- trans-Dec-2-enoyl-[acp] + NADH + H → Decanoyl-[acp] + NAD in the cytosol. enoyl-[acyl-carrier-protein] reductase [NADH], encoded by RSP_3176 or RSP_2344 or RSP_1256.
- But-2-enoyl-[acyl-carrierprotein] + H2O ⇌ (3R)-3-Hydroxybutanoyl-[acyl-carrierprotein] in the cytosol. enoyl-ACP dehydratase, encoded by RSP_2712.
- trans-Hex-2-enoyl-[acp] + H2O ⇌ (R)-3-Hydroxyhexanoyl-[acp] in the cytosol. enoyl-ACP dehydratase, encoded by RSP_2712.
- trans-Oct-2-enoyl-[acp] + H2O ⇌ (3R)-3-Hydroxyoctanoyl-[acyl-carrierprotein] in the cytosol. enoyl-ACP dehydratase, encoded by RSP_2712.
- trans-Dodec-2-enoyl-[acp] + H2O ⇌ (R)-3-Hydroxydodecanoyl-[acp] in the cytosol. enoyl-ACP dehydratase, encoded by RSP_2712.
- trans-Tetradec-2-enoyl-[acp] + H2O ⇌ (3R)-3-Hydroxytetradecanoyl-[acyl-carrierprotein] in the cytosol. enoyl-ACP dehydratase, encoded by RSP_2712.
- trans-Hexadec-2-enoyl-[acp] + H2O ⇌ (3R)-3-Hydroxypalmitoyl-[acyl-carrierprotein] in the cytosol. enoyl-ACP dehydratase, encoded by RSP_2712.